Transport, Outer Membrane Porin in Escherichia coli 042 (part 2 of 2)
Subsystem of iEC042_1314, a genome-scale metabolic model of Escherichia coli 042. It holds 271 reactions and 6 genes.

reaction | equation | compartment | EC | gene rule | PMID
GLYBtex: Glycine betaine transport via diffusion (extracellular to periplasm) | Glycine betaine [extracellular space] <-> Glycine betaine [periplasm] | several | - | phoE [EC042_0302] or ompF [EC042_1020] or ompN [EC042_1523] or ompC [EC042_2456] | -
GLYCLTtex: Glycolate transport via diffusion (extracellular to periplasm) | Glycolate [extracellular space] <-> Glycolate [periplasm] | several | - | phoE [EC042_0302] or ompF [EC042_1020] or ompN [EC042_1523] or ompC [EC042_2456] | -
GLYCtex: Glycerol transport via diffusion (extracellular to periplasm) | Glycerol [extracellular space] <-> Glycerol [periplasm] | several | - | phoE [EC042_0302] or ompF [EC042_1020] or ompN [EC042_1523] or ompC [EC042_2456] | -
GLYtex: Glycine transport via diffusion (extracellular to periplasm) | Glycine [extracellular space] <-> Glycine [periplasm] | several | - | phoE [EC042_0302] or ompF [EC042_1020] or ompN [EC042_1523] or ompC [EC042_2456] | -
GSNtex: Guanosine transport via diffusion (extracellular to periplasm) | Guanosine [extracellular space] <-> Guanosine [periplasm] | several | - | phoE [EC042_0302] or ompF [EC042_1020] or ompN [EC042_1523] or ompC [EC042_2456] | -
GMPtex: GMP transport via diffusion (extracellular to periplasm) | GMP [extracellular space] <-> GMP [periplasm] | several | - | ompN [EC042_1523] or ompC [EC042_2456] or phoE [EC042_0302] or ompF [EC042_1020] | -
GTHOXtex: Glutathione (ox) transport via diffusion (extracellular to periplasm) | Oxidized glutathione [extracellular space] <-> Oxidized glutathione [periplasm] | several | - | phoE [EC042_0302] or ompF [EC042_1020] or ompN [EC042_1523] or ompC [EC042_2456] | -
GTHRDtex: Glutathione transport via diffusion (extracellular to periplasm) | Reduced glutathione [extracellular space] <-> Reduced glutathione [periplasm] | several | - | phoE [EC042_0302] or ompF [EC042_1020] or ompN [EC042_1523] or ompC [EC042_2456] | -
GTPtex: GTP transport via diffusion (extracellular to periplasm) | GTP [extracellular space] <-> GTP [periplasm] | several | - | phoE [EC042_0302] or ompF [EC042_1020] or ompN [EC042_1523] or ompC [EC042_2456] | -
H2Otex: H2O transport via diffusion (extracellular to periplasm) | H2O [extracellular space] <-> H2O [periplasm] | several | - | ompA [EC042_1042] or ompL [EC042_4248] or ompC [EC042_2456] or phoE [EC042_0302] or ompN [EC042_1523] or ompF [EC042_1020] (can also be spontaneous) | -
H2Stex: H2s transport via diffusion (extracellular to periplasm) | Hydrogen sulfide [extracellular space] <-> Hydrogen sulfide [periplasm] | several | - | phoE [EC042_0302] or ompF [EC042_1020] or ompN [EC042_1523] or ompC [EC042_2456] | -
H2tex: Hydrogen transport via diffusion (extracellular to periplasm) | Hydrogen [extracellular space] <-> Hydrogen [periplasm] | several | - | phoE [EC042_0302] or ompF [EC042_1020] or ompN [EC042_1523] or ompC [EC042_2456] | -
HCINNMtex: 3-hydroxycinnamic acid transport via diffusion (extracellular to periplasm) | 3-hydroxycinnamic acid [extracellular space] <-> 3-hydroxycinnamic acid [periplasm] | several | - | phoE [EC042_0302] or ompF [EC042_1020] or ompN [EC042_1523] or ompC [EC042_2456] | -
H2O2tex: Hydrogen peroxide transport via diffusion (external) | Hydrogen peroxide [extracellular space] <-> Hydrogen peroxide [periplasm] | several | - | phoE [EC042_0302] or ompF [EC042_1020] or ompN [EC042_1523] or ompC [EC042_2456] | -
HG2tex: Mercury (Hg+2) transport via diffusion (extracellular to periplasm) | Mercury charged 2 [extracellular space] <-> Mercury charged 2 [periplasm] | several | - | phoE [EC042_0302] or ompF [EC042_1020] or ompN [EC042_1523] or ompC [EC042_2456] | -
HIStex: L-histidine transport via diffusion (extracellular to periplasm) | L-Histidine [extracellular space] <-> L-Histidine [periplasm] | several | - | phoE [EC042_0302] or ompF [EC042_1020] or ompN [EC042_1523] or ompC [EC042_2456] | -
HOMtex: L-homoserine transport via diffusion (extracellular to periplasm) | L-Homoserine [extracellular space] <-> L-Homoserine [periplasm] | several | - | phoE [EC042_0302] or ompF [EC042_1020] or ompN [EC042_1523] or ompC [EC042_2456] | -
LALALGLUtex: L-alanyl-L-glutamate transport via diffusion (extracellular to periplasm) | L-alanine-L-glutamate [extracellular space] <-> L-alanine-L-glutamate [periplasm] | several | - | ompC [EC042_2456] or ompN [EC042_1523] or phoE [EC042_0302] or ompF [EC042_1020] | -
HPPPNtex: 3-(3-hydroxyphenyl)propionate transport via diffusion (extracellular to periplasm) | 3-(3-hydroxy-phenyl)propionate [extracellular space] <-> 3-(3-hydroxy-phenyl)propionate [periplasm] | several | - | ompF [EC042_1020] or ompN [EC042_1523] or ompC [EC042_2456] or phoE [EC042_0302] | -
HXAtex: Hexanoate transport via diffusion (extracellular to periplasm) | Hexanoate (n-C6:0) [extracellular space] <-> Hexanoate (n-C6:0) [periplasm] | several | - | ompC [EC042_2456] or phoE [EC042_0302] or ompF [EC042_1020] or ompN [EC042_1523] | -
LCTStex: Lactose transport via diffusion (extracellular to periplasm) | Lactose [extracellular space] <-> Lactose [periplasm] | several | - | phoE [EC042_0302] or ompF [EC042_1020] or ompN [EC042_1523] or ompC [EC042_2456] | -
HYXNtex: Hypoxanthine transport via diffusion (extracellular to periplasm) | Hypoxanthine [extracellular space] <-> Hypoxanthine [periplasm] | several | - | phoE [EC042_0302] or ompF [EC042_1020] or ompN [EC042_1523] or ompC [EC042_2456] | -
LEUtex: L-leucine transport via diffusion (extracellular to periplasm) | L-Leucine [extracellular space] <-> L-Leucine [periplasm] | several | - | phoE [EC042_0302] or ompF [EC042_1020] or ompN [EC042_1523] or ompC [EC042_2456] | -
Htex: Proton transport via diffusion (extracellular to periplasm) | H+ [extracellular space] <-> H+ [periplasm] | several | - | ompF [EC042_1020] or ompN [EC042_1523] or ompC [EC042_2456] or phoE [EC042_0302] | -
ILEtex: L-isoleucine transport via diffusion (extracellular to periplasm) | L-Isoleucine [extracellular space] <-> L-Isoleucine [periplasm] | several | - | phoE [EC042_0302] or ompF [EC042_1020] or ompN [EC042_1523] or ompC [EC042_2456] | -
IDONtex: L-idonate transport via diffusion (extracellular to periplasm) | L-Idonate [extracellular space] <-> L-Idonate [periplasm] | several | - | phoE [EC042_0302] or ompF [EC042_1020] or ompN [EC042_1523] or ompC [EC042_2456] | -
LIPOtex: Lipoate transport via diffusion (extracellular to periplasm) | Lipoate [extracellular space] <-> Lipoate [periplasm] | several | - | ompN [EC042_1523] or ompC [EC042_2456] or ompF [EC042_1020] or phoE [EC042_0302] | -
IMPtex: IMP transport via diffusion (extracellular to periplasm) | IMP [extracellular space] <-> IMP [periplasm] | several | - | phoE [EC042_0302] or ompF [EC042_1020] or ompN [EC042_1523] or ompC [EC042_2456] | -
INDOLEtex: Indole transport via diffusion (extracellular to periplasm) | Indole [extracellular space] <-> Indole [periplasm] | several | - | phoE [EC042_0302] or ompF [EC042_1020] or ompN [EC042_1523] or ompC [EC042_2456] | -
INSTtex: Inositol transport via diffusion (extracellular to periplasm) | Myo-Inositol [extracellular space] <-> Myo-Inositol [periplasm] | several | - | phoE [EC042_0302] or ompF [EC042_1020] or ompN [EC042_1523] or ompC [EC042_2456] | -
MALtex: Malate transport via diffusion (extracellular to periplasm) | L-Malate [extracellular space] <-> L-Malate [periplasm] | several | - | phoE [EC042_0302] or ompF [EC042_1020] or ompN [EC042_1523] or ompC [EC042_2456] | -
MAN6Ptex: Mannose 6-phosphate transport via diffusion (extracellular to periplasm) | D-Mannose 6-phosphate [extracellular space] <-> D-Mannose 6-phosphate [periplasm] | several | - | phoE [EC042_0302] or ompF [EC042_1020] or ompN [EC042_1523] or ompC [EC042_2456] | -
MANGLYCtex: 2-O-alpha-mannosyl-D-glycerate transport via diffusion (extracellular to periplasm) | 2(alpha-D-Mannosyl)-D-glycerate [extracellular space] <-> 2(alpha-D-Mannosyl)-D-glycerate [periplasm] | several | - | phoE [EC042_0302] or ompF [EC042_1020] or ompN [EC042_1523] or ompC [EC042_2456] | -
MANtex: D-mannose transport via diffusion (extracellular to periplasm) | D-Mannose [extracellular space] <-> D-Mannose [periplasm] | several | - | phoE [EC042_0302] or ompF [EC042_1020] or ompN [EC042_1523] or ompC [EC042_2456] | -
LYStex: L-lysine transport via diffusion (extracellular to periplasm) | L-Lysine [extracellular space] <-> L-Lysine [periplasm] | several | - | phoE [EC042_0302] or ompF [EC042_1020] or ompN [EC042_1523] or ompC [EC042_2456] | -
LYXtex: L-Lyxose transport via diffusion (extracellular to periplasm) | L-Lyxose [extracellular space] <-> L-Lyxose [periplasm] | several | - | phoE [EC042_0302] or ompF [EC042_1020] or ompN [EC042_1523] or ompC [EC042_2456] | -
MALDtex: D-Malate transport via diffusion (extracellular to periplasm) | D-Malate [extracellular space] <-> D-Malate [periplasm] | several | - | ompC [EC042_2456] or ompN [EC042_1523] or phoE [EC042_0302] or ompF [EC042_1020] | -
MELIBtex: Melibiose transport via diffusion (extracellular to periplasm) | Melibiose [extracellular space] <-> Melibiose [periplasm] | several | - | phoE [EC042_0302] or ompF [EC042_1020] or ompN [EC042_1523] or ompC [EC042_2456] | -
MEOHtex: Methanol transport via diffusion (extracellular to periplasm) | Methanol [extracellular space] <-> Methanol [periplasm] | several | - | ompN [EC042_1523] or ompF [EC042_1020] or ompC [EC042_2456] or phoE [EC042_0302] | -
METDtex: D-methionine transport via diffusion (extracellular to periplasm) | D-Methionine [extracellular space] <-> D-Methionine [periplasm] | several | - | phoE [EC042_0302] or ompF [EC042_1020] or ompN [EC042_1523] or ompC [EC042_2456] | -
MNLtex: Mannitol transport via diffusion (extracellular to periplasm) | D-Mannitol [extracellular space] <-> D-Mannitol [periplasm] | several | - | phoE [EC042_0302] or ompF [EC042_1020] or ompN [EC042_1523] or ompC [EC042_2456] | -
MNtex: Manganese (Mn+2) transport via diffusion (extracellular to periplasm) | Manganese [extracellular space] <-> Manganese [periplasm] | several | - | phoE [EC042_0302] or ompF [EC042_1020] or ompN [EC042_1523] or ompC [EC042_2456] | -
METSOX1tex: L-methionine S-oxide diffusion (extracellular) | L-Methionine Sulfoxide [extracellular space] <-> L-Methionine Sulfoxide [periplasm] | several | - | phoE [EC042_0302] or ompF [EC042_1020] or ompN [EC042_1523] or ompC [EC042_2456] | -
METSOX2tex: L-methionine R-oxide diffusion (extracellular) | L-methionine-R-sulfoxide [extracellular space] <-> L-methionine-R-sulfoxide [periplasm] | several | - | phoE [EC042_0302] or ompF [EC042_1020] or ompN [EC042_1523] or ompC [EC042_2456] | -
MOBDtex: Molybdate transport via diffusion (extracellular to periplasm) | Molybdate [extracellular space] <-> Molybdate [periplasm] | several | - | phoE [EC042_0302] or ompF [EC042_1020] or ompN [EC042_1523] or ompC [EC042_2456] | -
METtex: L-methionine transport via diffusion (extracellular to periplasm) | L-Methionine [extracellular space] <-> L-Methionine [periplasm] | several | - | phoE [EC042_0302] or ompF [EC042_1020] or ompN [EC042_1523] or ompC [EC042_2456] | -
MG2tex: Magnesium (Mg+2) transport via diffusion (extracellular to periplasm) | Magnesium [extracellular space] <-> Magnesium [periplasm] | several | - | phoE [EC042_0302] or ompF [EC042_1020] or ompN [EC042_1523] or ompC [EC042_2456] | -
MINCYCtex: Minocycline transport via diffusion (extracellular to periplasm) | Minocycline [extracellular space] <-> Minocycline [periplasm] | several | - | ompN [EC042_1523] or ompC [EC042_2456] or ompF [EC042_1020] or phoE [EC042_0302] | -
MSO3tex: Methanesulfonate transport via diffusion (extracellular to periplasm) | Methanesulfonate [extracellular space] <-> Methanesulfonate [periplasm] | several | - | phoE [EC042_0302] or ompF [EC042_1020] or ompN [EC042_1523] or ompC [EC042_2456] | -
ISETACtex: Isethionate transport via diffusion (extracellular to periplasm) | Isethionic acid [extracellular space] <-> Isethionic acid [periplasm] | several | - | phoE [EC042_0302] or ompF [EC042_1020] or ompN [EC042_1523] or ompC [EC042_2456] | -
N2Otex: Nitrious oxide transport via diffusion (extracellular to periplasm) | Nitrous oxide [extracellular space] <-> Nitrous oxide [periplasm] | several | - | phoE [EC042_0302] or ompF [EC042_1020] or ompN [EC042_1523] or ompC [EC042_2456] | -
NACtex: Nicotinic acid transport via diffusion (extracellular to periplasm) | Nicotinate [extracellular space] <-> Nicotinate [periplasm] | several | - | phoE [EC042_0302] or ompF [EC042_1020] or ompN [EC042_1523] or ompC [EC042_2456] | -
MMETtex: S-methyl-L-methionine transport via diffusion (extracellular to periplasm) | S-Methyl-L-methionine [extracellular space] <-> S-Methyl-L-methionine [periplasm] | several | - | phoE [EC042_0302] or ompF [EC042_1020] or ompN [EC042_1523] or ompC [EC042_2456] | -
NAtex: Sodium transport via diffusion (extracellular to periplasm) | Sodium [extracellular space] <-> Sodium [periplasm] | several | - | phoE [EC042_0302] or ompF [EC042_1020] or ompN [EC042_1523] or ompC [EC042_2456] | -
NH4tex: Ammonia transport via diffusion (extracellular to periplasm) | Ammonium [extracellular space] <-> Ammonium [periplasm] | several | - | phoE [EC042_0302] or ompF [EC042_1020] or ompN [EC042_1523] or ompC [EC042_2456] | -
NI2tex: Nickel transport via diffusion (extracellular to periplasm) | Nickel [extracellular space] <-> Nickel [periplasm] | several | - | phoE [EC042_0302] or ompF [EC042_1020] or ompN [EC042_1523] or ompC [EC042_2456] | -
NMNtex: NMN transport via diffusion (extracellular to periplasm) | NMN [extracellular space] <-> NMN [periplasm] | several | - | phoE [EC042_0302] or ompF [EC042_1020] or ompN [EC042_1523] or ompC [EC042_2456] | -
NO2tex: Nitrite transport via diffusion (extracellular to periplasm) | Nitrite [extracellular space] <-> Nitrite [periplasm] | several | - | phoE [EC042_0302] or ompF [EC042_1020] or ompN [EC042_1523] or ompC [EC042_2456] | -
Ktex: Potassium transport via diffusion (extracellular to periplasm) | Potassium [extracellular space] <-> Potassium [periplasm] | several | - | phoE [EC042_0302] or ompF [EC042_1020] or ompN [EC042_1523] or ompC [EC042_2456] | -
NO3tex: Nitrate transport via diffusion (extracellular to periplasm) | Nitrate [extracellular space] <-> Nitrate [periplasm] | several | - | ompN [EC042_1523] or phoE [EC042_0302] or ompF [EC042_1020] or ompC [EC042_2456] | -
L_LACtex: L-lactate transport via diffusion (extracellular to periplasm) | L-Lactate [extracellular space] <-> L-Lactate [periplasm] | several | - | ompF [EC042_1020] or ompN [EC042_1523] or ompC [EC042_2456] or phoE [EC042_0302] | -
NOtex: Nitric oxide transport via diffusion (extracellular to periplasm) | Nitric oxide [extracellular space] <-> Nitric oxide [periplasm] | several | - | phoE [EC042_0302] or ompF [EC042_1020] or ompN [EC042_1523] or ompC [EC042_2456] | -
LALADGLUtex: L-alanyl-D-glutamate transport via diffusion (extracellular to periplasm) | L-alanine-D-glutamate [extracellular space] <-> L-alanine-D-glutamate [periplasm] | several | - | ompC [EC042_2456] or ompN [EC042_1523] or phoE [EC042_0302] or ompF [EC042_1020] | -
O2Stex: Superoxide anion transport via diffusion (extracellular to periplasm) | Superoxide anion [extracellular space] <-> Superoxide anion [periplasm] | several | - | ompN [EC042_1523] or ompC [EC042_2456] or phoE [EC042_0302] or ompF [EC042_1020] | -
O2tex: Oxygen transport via diffusion (extracellular to periplasm) | O2 [extracellular space] <-> O2 [periplasm] | several | - | phoE [EC042_0302] or ompF [EC042_1020] or ompN [EC042_1523] or ompC [EC042_2456] | -
OCTAtex: Octanoate transport via diffusion (extracellular to periplasm) | Octanoate (n-C8:0) [extracellular space] <-> Octanoate (n-C8:0) [periplasm] | several | - | phoE [EC042_0302] or ompF [EC042_1020] or ompN [EC042_1523] or ompC [EC042_2456] | -
OROTtex: Orotate transport via diffusion (extracellular to periplasm) | Orotate [extracellular space] <-> Orotate [periplasm] | several | - | ompC [EC042_2456] or ompN [EC042_1523] or ompF [EC042_1020] or phoE [EC042_0302] | -
ORNtex: Ornithine transport via diffusion (extracellular to periplasm) | Ornithine [extracellular space] <-> Ornithine [periplasm] | several | - | phoE [EC042_0302] or ompF [EC042_1020] or ompN [EC042_1523] or ompC [EC042_2456] | -
PACALDtex: Phenethylacetaldehyde transport via diffusion (extracellular to periplasm) | Phenylacetaldehyde [extracellular space] <-> Phenylacetaldehyde [periplasm] | several | - | phoE [EC042_0302] or ompF [EC042_1020] or ompN [EC042_1523] or ompC [EC042_2456] | -
PEAMNtex: Phenethylamine transport via diffusion (extracellular to periplasm) | Phenethylamine [extracellular space] <-> Phenethylamine [periplasm] | several | - | phoE [EC042_0302] or ompF [EC042_1020] or ompN [EC042_1523] or ompC [EC042_2456] | -
PHEtex: L-phenylalanine transport via diffusion (extracellular to periplasm) | L-Phenylalanine [extracellular space] <-> L-Phenylalanine [periplasm] | several | - | phoE [EC042_0302] or ompF [EC042_1020] or ompN [EC042_1523] or ompC [EC042_2456] | -
PItex: Phosphate transport via diffusion (extracellular to periplasm) | Phosphate [extracellular space] <-> Phosphate [periplasm] | several | - | phoE [EC042_0302] or ompF [EC042_1020] or ompN [EC042_1523] or ompC [EC042_2456] | -
PNTOtex: Pantothenate transport via diffusion (extracellular to periplasm) | (R)-Pantothenate [extracellular space] <-> (R)-Pantothenate [periplasm] | several | - | phoE [EC042_0302] or ompF [EC042_1020] or ompN [EC042_1523] or ompC [EC042_2456] | -
PPALtex: Propanal transport via diffusion (extracellular to periplasm) | Propanal [extracellular space] <-> Propanal [periplasm] | several | - | phoE [EC042_0302] or ompF [EC042_1020] or ompN [EC042_1523] or ompC [EC042_2456] | -
PPPNtex: 3-phenylpropionate transport via diffusion (extracellular to periplasm) | Phenylpropanoate [extracellular space] <-> Phenylpropanoate [periplasm] | several | - | phoE [EC042_0302] or ompF [EC042_1020] or ompN [EC042_1523] or ompC [EC042_2456] | -
PPTtex: Phosphonate transport via diffusion (extracellular to periplasm) | Phosphonate [extracellular space] <-> Phosphonate [periplasm] | several | - | phoE [EC042_0302] or ompF [EC042_1020] or ompN [EC042_1523] or ompC [EC042_2456] | -
PPAtex: Propionate transport via diffusion | Propionate (n-C3:0) [extracellular space] <-> Propionate (n-C3:0) [periplasm] | several | - | ompN [EC042_1523] or ompF [EC042_1020] or ompC [EC042_2456] or phoE [EC042_0302] | -
PROGLYtex: L-Prolinylglycine transport via diffusion (extracellular to periplasm) | L-Prolinylglycine [extracellular space] <-> L-Prolinylglycine [periplasm] | several | - | phoE [EC042_0302] or ompF [EC042_1020] or ompN [EC042_1523] or ompC [EC042_2456] | -
PROtex: L-proline transport via diffusion (extracellular to periplasm) | L-Proline [extracellular space] <-> L-Proline [periplasm] | several | - | ompN [EC042_1523] or ompC [EC042_2456] or phoE [EC042_0302] or ompF [EC042_1020] | -
PSCLYStex: Psicoselysine transporter via diffusion (extracellular) | Psicoselysine [extracellular space] <-> Psicoselysine [periplasm] | several | - | ompC [EC042_2456] or ompN [EC042_1523] or phoE [EC042_0302] or ompF [EC042_1020] | -
PTRCtex: Putrescine transport via diffusion (extracellular to periplasm) | Putrescine [extracellular space] <-> Putrescine [periplasm] | several | - | phoE [EC042_0302] or ompF [EC042_1020] or ompN [EC042_1523] or ompC [EC042_2456] | -
PSERtex: Phospho-L-serine transport via diffusion (extracellular to periplasm) | O-Phospho-L-serine [extracellular space] <-> O-Phospho-L-serine [periplasm] | several | - | phoE [EC042_0302] or ompF [EC042_1020] or ompN [EC042_1523] or ompC [EC042_2456] | -
PYDXNtex: Pyridoxine transport via diffusion (extracellular) | Pyridoxine [extracellular space] <-> Pyridoxine [periplasm] | several | - | ompC [EC042_2456] or ompF [EC042_1020] or ompN [EC042_1523] or phoE [EC042_0302] | -
PYDXtex: Pyridoxal transport via diffusion (extracellular) | Pyridoxal [extracellular space] <-> Pyridoxal [periplasm] | several | - | ompC [EC042_2456] or ompF [EC042_1020] or ompN [EC042_1523] or phoE [EC042_0302] | -
PYRtex: Pyruvate transport via diffusion (extracellular to periplasm) | Pyruvate [extracellular space] <-> Pyruvate [periplasm] | several | - | phoE [EC042_0302] or ompF [EC042_1020] or ompN [EC042_1523] or ompC [EC042_2456] | -
QUIN2tex: Quinate transport via diffusion (extracellular to periplasm) | Quinate [extracellular space] <-> Quinate [periplasm] | several | - | ompC [EC042_2456] or ompN [EC042_1523] or phoE [EC042_0302] or ompF [EC042_1020] | -
R5Ptex: Ribose 5-phosphate transport via diffusion (extracellular to periplasm) | Alpha-D-Ribose 5-phosphate [extracellular space] <-> Alpha-D-Ribose 5-phosphate [periplasm] | several | - | phoE [EC042_0302] or ompF [EC042_1020] or ompN [EC042_1523] or ompC [EC042_2456] | -
RIBtex: Ribose transport via diffusion (extracellular to periplasm) | D-Ribose [extracellular space] <-> D-Ribose [periplasm] | several | - | phoE [EC042_0302] or ompF [EC042_1020] or ompN [EC042_1523] or ompC [EC042_2456] | -
RMNtex: L-rhamnose transport via diffusion (extracellular to periplasm) | L-Rhamnose [extracellular space] <-> L-Rhamnose [periplasm] | several | - | ompC [EC042_2456] or phoE [EC042_0302] or ompF [EC042_1020] or ompN [EC042_1523] | -
PYDAMtex: Pyridoxamine transport via diffusion (extracellular) | Pyridoxamine [extracellular space] <-> Pyridoxamine [periplasm] | several | - | ompC [EC042_2456] or ompF [EC042_1020] or ompN [EC042_1523] or phoE [EC042_0302] | -
SELtex: Selenate transport via diffusion (extracellular to periplasm) | Selenate [extracellular space] <-> Selenate [periplasm] | several | - | ompN [EC042_1523] or ompF [EC042_1020] or ompC [EC042_2456] or phoE [EC042_0302] | -
SBTtex: D-sorbitol transport via diffusion (extracellular to periplasm) | D-Sorbitol [extracellular space] <-> D-Sorbitol [periplasm] | several | - | phoE [EC042_0302] or ompF [EC042_1020] or ompN [EC042_1523] or ompC [EC042_2456] | -
SERtex: L-serine transport via diffusion (extracellular to periplasm) | L-Serine [extracellular space] <-> L-Serine [periplasm] | several | - | phoE [EC042_0302] or ompF [EC042_1020] or ompN [EC042_1523] or ompC [EC042_2456] | -
SUCCtex: Succinate transport via diffusion (extracellular to periplasm) | Succinate [extracellular space] <-> Succinate [periplasm] | several | - | phoE [EC042_0302] or ompF [EC042_1020] or ompN [EC042_1523] or ompC [EC042_2456] | -
SUCRtex: Sucrose transport transport via diffusion (extracellular to periplasm) | Sucrose [extracellular space] <-> Sucrose [periplasm] | several | - | phoE [EC042_0302] or ompF [EC042_1020] or ompN [EC042_1523] or ompC [EC042_2456] | -
SKMtex: Shikimate transport via diffusion (extracellular to periplasm) | Shikimate [extracellular space] <-> Shikimate [periplasm] | several | - | phoE [EC042_0302] or ompF [EC042_1020] or ompN [EC042_1523] or ompC [EC042_2456] | -
SLNTtex: Selenite transport via diffusion (extracellular to periplasm) | Selenite [extracellular space] <-> Selenite [periplasm] | several | - | ompN [EC042_1523] or ompF [EC042_1020] or ompC [EC042_2456] or phoE [EC042_0302] | -
SO2tex: SO2 transport via diffusion (extracellular to periplasm) | Sulfur dioxide [extracellular space] <-> Sulfur dioxide [periplasm] | several | - | phoE [EC042_0302] or ompF [EC042_1020] or ompN [EC042_1523] or ompC [EC042_2456] | -
SULFACtex: Sulfoaceate transport via diffusion (extracellular to periplasm) | Sulfoacetate [extracellular space] <-> Sulfoacetate [periplasm] | several | - | ompN [EC042_1523] or ompC [EC042_2456] or phoE [EC042_0302] or ompF [EC042_1020] | -
SO3tex: Sulfite transport via diffusion (extracellular to periplasm) | Sulfite [extracellular space] <-> Sulfite [periplasm] | several | - | phoE [EC042_0302] or ompF [EC042_1020] or ompN [EC042_1523] or ompC [EC042_2456] | -
SO4tex: Sulfate transport via diffusion (extracellular to periplasm) | Sulfate [extracellular space] <-> Sulfate [periplasm] | several | - | phoE [EC042_0302] or ompF [EC042_1020] or ompN [EC042_1523] or ompC [EC042_2456] | -
TARTRDtex: D-tartrate transport via diffusion (extracellular to periplasm) | D-tartrate [extracellular space] <-> D-tartrate [periplasm] | several | - | ompN [EC042_1523] or ompC [EC042_2456] or phoE [EC042_0302] or ompF [EC042_1020] | -
TARTRtex: Tartrate transport via diffusion (extracellular to periplasm) | L-tartrate [extracellular space] <-> L-tartrate [periplasm] | several | - | phoE [EC042_0302] or ompF [EC042_1020] or ompN [EC042_1523] or ompC [EC042_2456] | -
SPMDtex: Spermidine transport via diffusion (extracellular to periplasm) | Spermidine [extracellular space] <-> Spermidine [periplasm] | several | - | phoE [EC042_0302] or ompF [EC042_1020] or ompN [EC042_1523] or ompC [EC042_2456] | -
TAURtex: Taurine transport via diffusion (extracellular to periplasm) | Taurine [extracellular space] <-> Taurine [periplasm] | several | - | phoE [EC042_0302] or ompF [EC042_1020] or ompN [EC042_1523] or ompC [EC042_2456] | -
TCYNTtex: Thiocyanate transport via diffusion (extracellular to periplasm) | Thiocyanate [extracellular space] <-> Thiocyanate [periplasm] | several | - | phoE [EC042_0302] or ompF [EC042_1020] or ompN [EC042_1523] or ompC [EC042_2456] | -
THRtex: L-threonine transport via diffusion (extracellular to periplasm) | L-Threonine [extracellular space] <-> L-Threonine [periplasm] | several | - | phoE [EC042_0302] or ompF [EC042_1020] or ompN [EC042_1523] or ompC [EC042_2456] | -
TYRPtex: Phopho-L-tyrosine transport via diffusion (extracellular to periplasm) | Phosphotyrosine [extracellular space] <-> Phosphotyrosine [periplasm] | several | - | ompC [EC042_2456] or phoE [EC042_0302] or ompF [EC042_1020] or ompN [EC042_1523] | -
THMDtex: Thymidine transport via diffusion (extracellular to periplasm) | Thymidine [extracellular space] <-> Thymidine [periplasm] | several | - | phoE [EC042_0302] or ompF [EC042_1020] or ompN [EC042_1523] or ompC [EC042_2456] | -
THMtex: Thiamine transport via diffusion (extracellular to periplasm) | Thiamin [extracellular space] <-> Thiamin [periplasm] | several | - | phoE [EC042_0302] or ompF [EC042_1020] or ompN [EC042_1523] or ompC [EC042_2456] | -
TYRtex: L-tyrosine transport via diffusion (extracellular to periplasm) | L-Tyrosine [extracellular space] <-> L-Tyrosine [periplasm] | several | - | phoE [EC042_0302] or ompF [EC042_1020] or ompN [EC042_1523] or ompC [EC042_2456] | -
THYMtex: Thymine transport via diffusion (extracellular to periplasm) | Thymine [extracellular space] <-> Thymine [periplasm] | several | - | ompF [EC042_1020] or ompN [EC042_1523] or ompC [EC042_2456] or phoE [EC042_0302] | -
THRPtex: Phospho-L-threonine transport via diffusion (extracellular to periplasm) | L-Threonine O-3-phosphate [extracellular space] <-> L-Threonine O-3-phosphate [periplasm] | several | - | phoE [EC042_0302] or ompF [EC042_1020] or ompN [EC042_1523] or ompC [EC042_2456] | -
UACGAMtex: UDP-N-acetyl-D-glucosamine transport via diffusion (extracellular to periplasm) | UDP-N-acetyl-D-glucosamine [extracellular space] <-> UDP-N-acetyl-D-glucosamine [periplasm] | several | - | phoE [EC042_0302] or ompF [EC042_1020] or ompN [EC042_1523] or ompC [EC042_2456] | -
URAtex: Uracil transport via diffusion (extracellular to periplasm) | Uracil [extracellular space] <-> Uracil [periplasm] | several | - | phoE [EC042_0302] or ompF [EC042_1020] or ompN [EC042_1523] or ompC [EC042_2456] | -
UREAtex: Urea transport via diffusion (extracellular to periplasm) | Urea [extracellular space] <-> Urea [periplasm] | several | - | phoE [EC042_0302] or ompF [EC042_1020] or ompN [EC042_1523] or ompC [EC042_2456] | -
UDPACGALtex: UDP-N-acetyl-D-galactosamine transport via diffusion (extracellular to periplasm) | UDP-N-acetyl-D-galactosamine [extracellular space] <-> UDP-N-acetyl-D-galactosamine [periplasm] | several | - | phoE [EC042_0302] or ompF [EC042_1020] or ompN [EC042_1523] or ompC [EC042_2456] | -
UDPGALtex: UDPgalactose transport via diffusion (extracellular to periplasm) | UDPgalactose [extracellular space] <-> UDPgalactose [periplasm] | several | - | phoE [EC042_0302] or ompF [EC042_1020] or ompN [EC042_1523] or ompC [EC042_2456] | -
VALtex: L-valine transport via diffusion (extracellular to periplasm) | L-Valine [extracellular space] <-> L-Valine [periplasm] | several | - | phoE [EC042_0302] or ompF [EC042_1020] or ompN [EC042_1523] or ompC [EC042_2456] | -
UDPGLCURtex: UDP-D-glucuronate transport via diffusion (extracellular to periplasm) | UDP-D-glucuronate [extracellular space] <-> UDP-D-glucuronate [periplasm] | several | - | phoE [EC042_0302] or ompF [EC042_1020] or ompN [EC042_1523] or ompC [EC042_2456] | -
UDPGtex: UDPglucose transport via diffusion (extracellular to periplasm) | UDPglucose [extracellular space] <-> UDPglucose [periplasm] | several | - | phoE [EC042_0302] or ompF [EC042_1020] or ompN [EC042_1523] or ompC [EC042_2456] | -
XANtex: Xanthine transport via diffusion (extracellular to periplasm) | Xanthine [extracellular space] <-> Xanthine [periplasm] | several | - | phoE [EC042_0302] or ompF [EC042_1020] or ompN [EC042_1523] or ompC [EC042_2456] | -
XMPtex: XMP transport via diffusion (extracellular to periplasm) | Xanthosine 5'-phosphate [extracellular space] <-> Xanthosine 5'-phosphate [periplasm] | several | - | phoE [EC042_0302] or ompF [EC042_1020] or ompN [EC042_1523] or ompC [EC042_2456] | -
XTSNtex: Xanthosine transport via diffusion (extracellular to periplasm) | Xanthosine [extracellular space] <-> Xanthosine [periplasm] | several | - | phoE [EC042_0302] or ompF [EC042_1020] or ompN [EC042_1523] or ompC [EC042_2456] | -
UMPtex: UMP transport via diffusion (extracellular to periplasm) | UMP [extracellular space] <-> UMP [periplasm] | several | - | ompF [EC042_1020] or ompN [EC042_1523] or ompC [EC042_2456] or phoE [EC042_0302] | -
XYLUtex: L-xylulose transport via diffusion (extracellular to periplasm) | L-Xylulose [extracellular space] <-> L-Xylulose [periplasm] | several | - | phoE [EC042_0302] or ompF [EC042_1020] or ompN [EC042_1523] or ompC [EC042_2456] | -
XYLtex: D-xylose transport via diffusion (extracellular to periplasm) | D-Xylose [extracellular space] <-> D-Xylose [periplasm] | several | - | phoE [EC042_0302] or ompF [EC042_1020] or ompN [EC042_1523] or ompC [EC042_2456] | -
Zn2tex: Zinc (Zn+2) transport via diffusion (extracellular to periplasm) | Zinc [extracellular space] <-> Zinc [periplasm] | several | - | phoE [EC042_0302] or ompF [EC042_1020] or ompN [EC042_1523] or ompC [EC042_2456] | -
TMAOtex: Trimethylamine N-oxide transport via diffusion (extracellular to periplasm) | Trimethylamine N-oxide [extracellular space] <-> Trimethylamine N-oxide [periplasm] | several | - | phoE [EC042_0302] or ompF [EC042_1020] or ompN [EC042_1523] or ompC [EC042_2456] | -
TMAtex: Trimethylamine transport via diffusion (extracellular to periplasm) | Trimethylamine [extracellular space] <-> Trimethylamine [periplasm] | several | - | phoE [EC042_0302] or ompF [EC042_1020] or ompN [EC042_1523] or ompC [EC042_2456] | -
TREtex: Trehalose transport via diffusion (extracellular to periplasm) | Trehalose [extracellular space] <-> Trehalose [periplasm] | several | - | phoE [EC042_0302] or ompF [EC042_1020] or ompN [EC042_1523] or ompC [EC042_2456] | -
TRPtex: L-tryptophan transport via diffusion (extracellular to periplasm) | L-Tryptophan [extracellular space] <-> L-Tryptophan [periplasm] | several | - | phoE [EC042_0302] or ompF [EC042_1020] or ompN [EC042_1523] or ompC [EC042_2456] | -
TSULtex: Thiosulfate transport via diffusion (extracellular to periplasm) | Thiosulfate [extracellular space] <-> Thiosulfate [periplasm] | several | - | phoE [EC042_0302] or ompF [EC042_1020] or ompN [EC042_1523] or ompC [EC042_2456] | -
TTRCYCtex: Tetracycline transport via diffusion (extracellular to periplasm) | Tetracycline [extracellular space] <-> Tetracycline [periplasm] | several | - | ompN [EC042_1523] or ompC [EC042_2456] or ompF [EC042_1020] or phoE [EC042_0302] | -
TUNGStex: Tungstate transport via diffusion (extracellular to periplasm) | Tungstate [extracellular space] <-> Tungstate [periplasm] | several | - | ompC [EC042_2456] or ompN [EC042_1523] or phoE [EC042_0302] or ompF [EC042_1020] | -
DARBtex: D-arabinose transport via diffusion (extracellular to periplasm) | D Arabinose [extracellular space] <-> D Arabinose [periplasm] | several | - | phoE [EC042_0302] or ompF [EC042_1020] or ompN [EC042_1523] or ompC [EC042_2456] | -
TYMtex: Tyramine transport via diffusion (extracellular to periplasm) | Tyramine [extracellular space] <-> Tyramine [periplasm] | several | - | phoE [EC042_0302] or ompF [EC042_1020] or ompN [EC042_1523] or ompC [EC042_2456] | -